Arginine and proline metabolism in Streptomyces coelicolor A3(2)
Subsystem of Sco-GEM, a genome-scale metabolic model of Streptomyces coelicolor A3(2). It holds 51 reactions and 63 genes.
The model file names no subsystems; reactions are grouped by the subsystem or pathway that their identifiers have in BiGG, VMH, KEGG or MetaCyc, so a group may be only a fragment of its pathway.

1. trans-3-hydroxy-L-proline dehydratase (3T3LPROD), EC 4.2.1.77
   trans-3-hydroxy-L-proline => H2O + H+ + 1-pyrroline-2-carboxylate  (cytoplasm)
   Genes: G_SCO6293 [SCO6293]
   Rhea 10320; KEGG R04374; MetaNetX MNXR108851

2. cis-4-Hydroxy-D-proline:oxygen oxidoreductase (deaminating) (4HPROOR), EC 1.4.3.3
   cis-4-hydroxy-D-proline + O2 => 1-pyrroline-4-hydroxy-2-carboxylate + Hydrogen peroxide  (cytoplasm)
   Genes: G_SCO6740 [SCO6740]
   KEGG R04221; MetaNetX MNXR108742

3. Delta1-pyrroline-4-hydroxy-2-carboxylate deaminase (1P4H2CDA), EC 3.5.4.22
   1-pyrroline-4-hydroxy-2-carboxylate + H2O + H+ => 2,5-Dioxopentanoate + Ammonium  (cytoplasm)
   Genes: SCBAC8D1.05 [SCO6292]
   Rhea 10560; KEGG R02280; MetaNetX MNXR107426

4. acetylcitrulline deacetylase (ACITRULD), EC 3.5.1.16
   H2O + N-acetyl-L-citrulline => Acetate + L-Citrulline  (cytoplasm)
   Genes: G_SCO1676 [SCO1676] or G_SCO6487 [SCO6487]
   KEGG R09107; MetaNetX MNXR112547

5. N-acetylornithinase;acetylornithine deacetylase (ACODA), EC 3.5.1.16
   N2-Acetyl-L-ornithine + H2O <=> Acetate + Ornithine  (cytoplasm)
   Genes: G_SCO1676 [SCO1676] or G_SCO6487 [SCO6487]
   Rhea 15941; KEGG R00669; MetaNetX MNXR95377

6. Ornithine Decarboxylase (ORNDC), EC 4.1.1.17
   H+ + Ornithine => CO2 + Putrescine  (cytoplasm)
   Genes: SC1C3.23 [SCO6035]
   Rhea 22967; KEGG R00670; MetaNetX MNXR102209

7. polyamine aminotransferase;putrescine aminotransferase (PAAT)
   Putrescine + Pyruvate <=> 4-Aminobutanal + L-Alanine  (cytoplasm)
   Genes: G_SCO5655 [SCO5655]
   Rhea 30710; KEGG R08714; MetaNetX MNXR112228

8. Aminobutyraldehyde dehydrogenase (ABUTD), EC 1.2.1.3
   4-Aminobutanal + H2O + NAD+ => 4-Aminobutanoate + 2 H+ + NADH  (cytoplasm)
   Genes: SCI30A.27c [SCO1706] or SCE9.27c [SCO3420] or SCK13.05c [SCO4913] or SC5H4.03 [SCO5679]
   Rhea 19108; KEGG R02549; MetaNetX MNXR95191

9. 4-aminobutyrate transaminase (ABTA), EC 2.6.1.19
   4-Aminobutanoate + 2-Oxoglutarate <=> L-Glutamate + Succinic semialdehyde  (cytoplasm)
   Genes: gabT [SCO5676] or SCO6412 or SCO7034
   Rhea 23355; KEGG R01648; MetaNetX MNXR95186

10. N-acetylglutamate synthase (ACGS), EC 2.3.1.1
   Acetyl-CoA + L-Glutamate => N-Acetyl-L-glutamate + CoA + H+  (cytoplasm)
   Genes: argJ [SCO1579] or SCE94.27c [SCO3376]
   Rhea 24295; KEGG R00259; MetaNetX MNXR95259

11. acetylglutamate kinase (ACGK), EC 2.7.2.8
   N-Acetyl-L-glutamate + ATP => N-Acetyl-L-glutamyl 5-phosphate + ADP  (cytoplasm)
   Genes: SCO1578
   Rhea 14632; KEGG R02649; MetaNetX MNXR95256

12. N-acetyl-g-glutamyl-phosphate reductase (AGPR), EC 1.2.1.38
   N-Acetyl-L-glutamate 5-semialdehyde + NADP+ + Phosphate <=> N-Acetyl-L-glutamyl 5-phosphate + H+ + NADPH  (cytoplasm)
   Genes: argC [SCO1580]
   Rhea 21591; KEGG R03443; MetaNetX MNXR95530

13. acetylornithine transaminase (ACOTA), EC 2.6.1.11
   N2-Acetyl-L-ornithine + 2-Oxoglutarate <=> N-Acetyl-L-glutamate 5-semialdehyde + L-Glutamate  (cytoplasm)
   Genes: argD [SCO1577]
   Rhea 18052; KEGG R02283; MetaNetX MNXR95388

14. L-erythro-4-Hydroxyglutamate:2-oxoglutarate aminotransferase (EHGLAT), EC 2.6.1.1
   2-Oxoglutarate + L-erythro-4-Hydroxyglutamate <=> 4-Hydroxy-2-oxoglutarate + L-Glutamate  (cytoplasm)
   Genes: SCO4645 or SCH10.36 [SCO3658]
   Rhea 31238; KEGG R05052; MetaNetX MNXR97908, MNXR109292

15. glutamate 5-kinase (GLU5K), EC 2.7.2.11
   ATP + L-Glutamate <=> ADP + L-Glutamate 5-phosphate  (cytoplasm)
   Genes: proB [SCO2587]
   Rhea 14880; KEGG R00239; MetaNetX MNXR100277

16. glutamate-5-semialdehyde dehydrogenase (G5SD), EC 1.2.1.41
   L-Glutamate 5-phosphate + H+ + NADPH <=> L-Glutamate 5-semialdehyde + NADP+ + Phosphate  (cytoplasm)
   Genes: proA [SCO2585]
   Rhea 19544; KEGG R03313; MetaNetX MNXR99896

17. L-glutamate 5-semialdehyde dehydratase (spontaneous) (G5SADs)
   L-Glutamate 5-semialdehyde <=> 1-Pyrroline-5-carboxylate + H2O + H+  (cytoplasm)
   Genes: none (spontaneous)
   Rhea 28237; KEGG R03314; MetaNetX MNXR139188, MNXR99897

18. 1-pyrroline-5-carboxylate dehydrogenase (P5CD), EC 1.2.1.88
   1-Pyrroline-5-carboxylate + 2 H2O + NAD+ => L-Glutamate + H+ + NADH  (cytoplasm)
   Genes: SCO5520 or G_SCO3835 [SCO3835]
   Rhea 16420; KEGG R00707; MetaNetX MNXR138985, MNXR102301

19. ornithine transaminase (ORNTA), EC 2.6.1.13
   2-Oxoglutarate + Ornithine <=> L-Glutamate 5-semialdehyde + L-Glutamate  (cytoplasm)
   Genes: SCO1223 or SCO6769
   Rhea 25163; KEGG R00667; MetaNetX MNXR102220

20. Putrescine Transaminase (PTRCTA), EC 2.6.1.82
   2-Oxoglutarate + Putrescine <=> 4-Aminobutanal + L-Glutamate  (cytoplasm)
   Genes: 2SCG18.31c [SCO1284]
   Rhea 23819; KEGG R01155; MetaNetX MNXR103337

21. pyrroline-5-carboxylate reductase (P5CR), EC 1.5.1.2
   1-Pyrroline-5-carboxylate + 2 H+ + NADPH => NADP+ + L-Proline  (cytoplasm)
   Genes: SCO3337
   Rhea 14112; KEGG R01251; MetaNetX MNXR140138, MNXR139030

22. Proline dehydrogenase (PROD2), EC 1.5.99.8
   FAD + L-Proline => 1-Pyrroline-5-carboxylate + FADH2 + H+  (cytoplasm)
   Genes: G_SCO5519 [SCO5519]
   Rhea 26127; KEGG R10507; MetaNetX MNXR139796, MNXR103187

23. proline racemase (PROLRM), EC 5.1.1.4
   L-Proline <=> D-proline  (cytoplasm)
   Genes: G_SCO6293 [SCO6293]
   Rhea 10680; KEGG R01255; MetaNetX MNXR106886

24. D-Proline:oxygen oxidoreductase (DPROLORED), EC 1.4.3.3
   O2 + D-proline => Hydrogen peroxide + 1-pyrroline-2-carboxylate  (cytoplasm)
   Genes: G_SCO6740 [SCO6740]
   KEGG R02894; MetaNetX MNXR107807

25. Succinate-semialdehyde dehydrogenase (NAD(P)+) (SSALx), EC 1.2.1.16
   H2O + NAD+ + Succinic semialdehyde => 2 H+ + NADH + Succinate  (cytoplasm)
   Genes: gabD1 [SCO1204] or gabD2 [SCO4780] or SCO7035
   KEGG R00713; MetaNetX MNXR104540

26. succinate-semialdehyde dehydrogenase (NADP) (SSALy), EC 1.2.1.16, 1.2.1.79
   H2O + NADP+ + Succinic semialdehyde => 2 H+ + NADPH + Succinate  (cytoplasm)
   Genes: gabD1 [SCO1204] or gabD2 [SCO4780] or SCO7035
   Rhea 13216; KEGG R00714; MetaNetX MNXR104541

27. L-arginine:pyruvate transaminase (ARUH), EC 2.6.1.84
   L-Arginine + Pyruvate <=> 5-guanidino-2-oxopentanoate + L-Alanine  (cytoplasm)
   Genes: G_SCO5941 [SCO5941]
   Rhea 13833; KEGG R08197; MetaNetX MNXR96038

28. putrescine acetyltransferase (PTRCAT1), EC 2.3.1.57
   Acetyl-CoA + Putrescine => N-acetylputrescine + CoA + H+  (cytoplasm)
   Genes: G_SCO4279 [SCO4279]
   Rhea 25181; KEGG R01154; MetaNetX MNXR103335

29. spermidine synthase (SPMS), EC 2.5.1.16
   S-Adenosylmethioninamine + Putrescine => 5-Methylthioadenosine + H+ + Spermidine  (cytoplasm)
   Genes: SCH10.33c [SCO3655] or SCC24.26c [SCO2455]
   Rhea 12724; KEGG R01920; MetaNetX MNXR95860

30. methylthioadenosine nucleosidase (MTAN), EC 3.2.2.9
   5-Methylthioadenosine + H2O <=> 5-Methylthio-D-ribose + Adenine  (cytoplasm)
   Genes: SC6A11.07c [SCO5431]
   Rhea 13620; KEGG R01401; MetaNetX MNXR101744, MNXR138642

31. 5'-methylthioadenosine phosphorylase (MTAP), EC 2.4.2.28
   5-Methylthioadenosine + Phosphate <=> 5-Methylthio-5-deoxy-D-ribose 1-phosphate + Adenine  (cytoplasm)
   Genes: SCE22.05 [SCO3188] or SCO3463
   Rhea 11855; KEGG R01402; MetaNetX MNXR101745

32. 5-methylthioribose-1-phosphate isomerase (MTRI), EC 5.3.1.23
   5-Methylthio-5-deoxy-D-ribose 1-phosphate <=> 5-Methylthio-5-deoxy-D-ribulose 1-phosphate  (cytoplasm)
   Genes: SCE33.16c [SCO3014]
   Rhea 19992; KEGG R04420; MetaNetX MNXR101759

33. argininosuccinate synthase (ARGSS), EC 6.3.4.5
   L-Aspartate + ATP + L-Citrulline => AMP + N(omega)-(L-Arginino)succinate + H+ + Diphosphate  (cytoplasm)
   Genes: SCO7036
   Rhea 10935; KEGG R01954; MetaNetX MNXR95949, MNXR138060

34. argininosuccinate lyase (ARGSL), EC 4.3.2.1
   N(omega)-(L-Arginino)succinate <=> L-Arginine + Fumarate  (cytoplasm)
   Genes: SCO1570
   Rhea 24023; KEGG R01086; MetaNetX MNXR95948, MNXR138059

35. adenosylmethionine decarboxylase (ADMDC), EC 4.1.1.50
   S-Adenosyl-L-methionine + H+ => S-Adenosylmethioninamine + CO2  (cytoplasm)
   Rhea 15984; KEGG R00178; MetaNetX MNXR95455

36. aminopropylcadaverine synthase (APCS), EC 2.5.1.16
   1,5-Diaminopentane + S-Adenosylmethioninamine => 5-Methylthioadenosine + H+ + N-3-aminopropyl-1,5-diaminopentane  (cytoplasm)
   Genes: SCH10.33c [SCO3655] or SCC24.26c [SCO2455]
   Rhea 33390; KEGG R08359; MetaNetX MNXR95867

37. agmatinase (AGMT), EC 3.5.3.11
   Agmatine + H2O => Putrescine + Urea  (cytoplasm)
   Genes: SCO2770
   Rhea 13932; KEGG R01157; MetaNetX MNXR95554

38. urea carboxylase (URECARB), EC 6.3.4.6
   ATP + CO2 + H2O + Urea => ADP + urea-1-carboxylate + 2 H+ + Phosphate  (cytoplasm)
   Genes: G_SCO0443 [SCO0443]
   Rhea 20896; KEGG R00774; MetaNetX MNXR124092, MNXR105149

39. guanidinobutyramidase (AMID), EC 3.5.1.4
   4-guanidinobutyramide + H2O => 4-guanidinobutanoate + Ammonium  (cytoplasm)
   Genes: G_SCO6344 [SCO6344] or G_SCO7601 [SCO7601]
   Rhea 34375; KEGG R03180; MetaNetX MNXR95812

40. guanidinobutyrase;guanidinobutyrate amidinohydrolase (GUDBUTNAH), EC 3.5.3.7
   4-guanidinobutanoate + H2O => 4-Aminobutanoate + Urea  (cytoplasm)
   Genes: SCO2770
   Rhea 19501; KEGG R01990; MetaNetX MNXR100467

41. aminopeptidase (pro-gly) (AMPTASEPG), EC 3.4.11.2
   H2O + L-Prolinylglycine => Glycine + L-Proline  (cytoplasm)
   Genes: SC7H2.32c [SCO2018] or SC8E4A.05 [SCO2635] or SCO2643
   MetaNetX MNXR95829

42. carbamoyl-phosphate synthase (glutamine-hydrolysing) (CBPS), EC 6.3.5.5
   2 ATP + L-Glutamine + H2O + Bicarbonate => 2 ADP + Carbamoyl phosphate + L-Glutamate + 2 H+ + Phosphate  (cytoplasm)
   Genes: carB [SCO1483] and SCO1484
   KEGG R00575; MetaNetX MNXR96485

43. carboxynorspermidine dehydrogenase (COSPERDH), EC 1.5.1.43
   L-Aspartate 4-semialdehyde + H+ + NADPH + propane-1,3-diamine => carboxynorspermidine + H2O + NADP+  (cytoplasm)
   Genes: G_SCO7644 [SCO7644]
   Rhea 34118; KEGG R09080; MetaNetX MNXR112525

44. creatininase (CREATA), EC 3.5.2.10
   creatinine + H2O <=> creatine  (cytoplasm)
   Genes: G_SCO6654 [SCO6654] or G_SCO7569 [SCO7569]
   Rhea 14533; KEGG R01884; MetaNetX MNXR107216

45. creatinine deaminase (CREATDA), EC 3.5.4.21
   creatinine + H2O + H+ => N-methylhydantoin + Ammonium  (cytoplasm)
   Genes: SCD82.05c [SCO4634]
   Rhea 12681; KEGG R02922; MetaNetX MNXR107828

46. N-methylhydantoin amidohydrolase (NHHAAH), EC 3.5.2.14
   ATP + 2 H2O + N-methylhydantoin => ADP + 2 H+ + N-carbamoylsarcosine + Phosphate  (cytoplasm)
   Genes: G_SCO0627 [SCO0627]
   Rhea 11720; KEGG R03187; MetaNetX MNXR108009

47. gamma-glutamylputrescine oxidase (GGLUPUT)
   gamma-glutamyl-L-putrescine + H2O + O2 => 4-(gamma-L-glutamylamino)butanal + Hydrogen peroxide + Ammonium  (cytoplasm)
   Genes: G_SCO5671 [SCO5671]
   Rhea 28414; KEGG R07415; MetaNetX MNXR111058

48. L-hydroxyproline reductase (NADP) (HPROb), EC 1.5.1.2
   L-1-Pyrroline-3-hydroxy-5-carboxylate + 2 H+ + NADPH => trans-4-Hydroxy-L-proline + NADP+  (cytoplasm)
   Genes: SCO3337
   KEGG R03293; MetaNetX MNXR123789, MNXR100699

49. 4-acetamidobutanal dehydrogenase (NABTNO), EC 1.2.1.3
   H2O + 4-acetamidobutanal + NAD+ => 4-acetamidobutanoate + 2 H+ + NADH  (cytoplasm)
   Genes: SCI35.34c [SCO1612] or SCI30A.27c [SCO1706] or SCE9.27c [SCO3420] or gabD2 [SCO4780] or SCK13.05c [SCO4913] or SCO5666 or SC5H4.03 [SCO5679] or G_SCO6441 [SCO6441] or G_SCO6793 [SCO6793] or G_SCO7139 [SCO7139]
   Rhea 31231; KEGG R05050; MetaNetX MNXR101805

50. L-1-pyrroline-3-hydroxy-5-carboxylate dehydrogenase (PHCD), EC 1.2.1.88
   L-1-Pyrroline-3-hydroxy-5-carboxylate + 2 H2O + NAD+ => L-erythro-4-Hydroxyglutamate + H+ + NADH  (cytoplasm)
   Genes: SCO5520 or G_SCO3835 [SCO3835]
   Rhea 31158; KEGG R04444; MetaNetX MNXR102616

51. 1-pyrroline-5-carboxylate dehydrogenase (r0686), EC 1.2.1.88
   L-1-Pyrroline-3-hydroxy-5-carboxylate + 2 H2O + NADP+ => L-erythro-4-Hydroxyglutamate + H+ + NADPH  (cytoplasm)
   Genes: SCO5520
   KEGG R04445; MetaNetX MNXR105368